A lipid-related gene of Caenorhabditis elegans (LIPID MAPS Proteome Database).

GO process: ubiquitin-dependent protein catabolic process (IEA)
Domains: BTB/POZ_fold; E3_ubiquit_lig_SCF_Skp; Skp1_comp; Skp1_comp_POZ; Skp1_comp_dimer

Name of this entry: skr-8, Protein SKR-8 (Caenorhabditis elegans).